A KEGG ortholog group

Functional classification
KEGG Orthology (KO) > Not Included in Pathway or Brite > Unclassified: signaling and cellular processes > Structural proteins

The ortholog described above: phospholipid-binding lipoprotein MlaA
KEGG ortholog K04754
Symbol: mlaA, vacJ

Genes in model organisms
Escherichia coli K-12 MG1655: mlaA
Pseudomonas aeruginosa PAO1: PA2800, PA3239

Cross-references
COG: COG2853

References
Suzuki T et al. Identification and characterization of a chromosomal virulence gene, vacJ, required for intercellular spreading of Shigella flexneri. Mol Microbiol 11:31-41 (1994) PMID:8145644
Malinverni JC and Silhavy TJ. An ABC transport system that maintains lipid asymmetry in the gram-negative outer membrane. Proc Natl Acad Sci U S A 106:8009-14 (2009) doi:10.1073/pnas.0903229106
